Relations of Homo sapiens PHLDB2 in Comparative Toxicogenomics Database, through Pathway Commons
Pathway Commons computed the links between genes from records about chemicals. Many just mean that two genes share a chemical or a treatment in the cited papers.

PHLDB2 has its expression controlled by NOG [PMID 27188386].
PHLDB2 is affected by 17beta-hydroxy-5alpha-androstan-3-one [PMID 29581250]; 2,3,7,8-tetrachlorodibenzodioxine [PMID 20106945, 21632981]; 4,4'-sulfonyldiphenol [PMID 31601247]; Arsenic Trioxide [PMID 20458559]; CGP 52608 [PMID 28238834]; CH-223191 [PMID 29704546]; Copper [PMID 24690739]; Enterolactone [PMID 19167446]; FR900359 [PMID 37730182]; Lactic Acid [PMID 30851411]; Licochalcone B [PMID 33647349]; N(alpha)-methyl-L-tryptophan [PMID 31054353]; Resveratrol [PMID 19167446]; S-(1,2-dichlorovinyl)-L-cysteine [PMID 35811015]; Silver [PMID 26551752, 28959546]; aflatoxin B1 [PMID 27153756]; aristolochic acid A [PMID 33212167]; benzo[a]pyrene [PMID 27901495, 30157460, 32717239]; benzo[a]pyrene diol epoxide I [PMID 19150397, 20382639]; bisphenol A [PMID 31601247]; butanal [PMID 26079696]; cadmium dichloride [PMID 26472689]; caffeine [PMID 35688186]; calcitriol [PMID 16002434]; cannabidiol [PMID 33244087].
PHLDB2 is affected by carbamazepine [PMID 25979313]; cisplatin [PMID 27392435]; cobalt dichloride [PMID 19320972]; copper(II) sulfate [PMID 19549813]; coumarin [PMID 35688186]; coumestrol [PMID 19167446]; crocidolite asbestos [PMID 29279043, 29523930]; cyclosporin A [PMID 20106945, 25562108]; disulfiram [PMID 24690739]; dorsomorphin [PMID 27188386]; ethyl methanesulfonate [PMID 23649840]; fulvestrant [PMID 31601247]; geldanamycin [PMID 26705709]; hexadecanoic acid [PMID 28073184]; isobutanol [PMID 29432896]; ivermectin [PMID 32959892]; melphalan [PMID 22363485]; ochratoxin A [PMID 30559759]; paracetamol [PMID 21420995]; quercetin [PMID 21632981]; silicon dioxide [PMID 25895662]; sodium arsenite [PMID 12679051, 34032870]; sunitinib [PMID 31533062]; thimerosal [PMID 27188386]; trichostatin A [PMID 24935251].
PHLDB2 is affected by triclosan [PMID 30510588]; troglitazone [PMID 25572481]; urethane [PMID 28818685]; valproic acid [PMID 23179753, 24935251, 25979313, 26272509, 27188386, 29154799]; vorinostat [PMID 27188386].
PHLDB2 is in a complex with RORA.